Reaction: NADH + H+ + O2 + Squalene <-> NAD+ + H2O + (S)-2,3-Epoxysqualene (SABIO-RK)

Candida albicans: squalene monooxygenase (EC 1.14.14.17), ERG1 (Q92206). Source: Properties of a particulate squalene epoxidase from Candida albicans (PMID 6378256).
  - O2 + Squalene + NADH + H+ => H2O + NAD+ + (S)-2,3-Epoxysqualene; activated by soluble cytoplasm; cofactor FAD
  - NADH + H+ + Squalene + O2 => H2O + NAD+ + (S)-2,3-Epoxysqualene; cofactor FAD